Curated chemical-gene interactions, Comparative Toxicogenomics Database
Organism: Rattus norvegicus

Effects on cell and tissue processes:
- [Vitamin E affects regulation of metabolic process] which results in increased abundance of the compound, in Serum (PMID 28923436)

Compound: N-methylalanine (MeSH C008408)
